A mathematical model

Compartments: bioreactor (size 1)

Species
- glucose: symbol Glcxt; initial 10.8
- acetate: symbol Ac; initial 0.4
- oxygen: symbol O2; initial 0.21
- biomass: symbol X; initial 0.001
- dummy_S: initial 0

Reactions
1. dummy_EX_Glcxt: (nothing) => dummy_S
2. dummy_EX_Ac: (nothing) => dummy_S
3. dummy_EX_O2: (nothing) => dummy_S
4. dummy_EX_X: (nothing) => dummy_S
5. oxygen transfer: (nothing) => oxygen
   rate = kLa * (O2_ref - O2) * bioreactor

Rules and equations
- EX_Glcxt = dummy_EX_Glcxt
- EX_Ac = dummy_EX_Ac
- EX_O2 = dummy_EX_O2
- EX_X = dummy_EX_X

Parameters
dt = 0.1 3600*second; lb_EX_Glcxt = -10 10^-3 mole 3600*second^-1; ub_EX_Glcxt = 1000 10^-3 mole 3600*second^-1; lb_EX_Ac = -1000 10^-3 mole 3600*second^-1; ub_EX_Ac = 1000 10^-3 mole 3600*second^-1; lb_EX_O2 = -15 10^-3 mole 3600*second^-1; ub_EX_O2 = 1000 10^-3 mole 3600*second^-1; lb_EX_X = -1000 10^-3 mole 3600*second^-1; ub_EX_X = 1000 10^-3 mole 3600*second^-1; Y (biomass [g_per_l]) = 1 gram litre^-1; O2_ref (O2 reference) = 0.21 10^-3 mole litre^-1; kLa (O2 mass transfer) = 7.5 3600*second^-1

This is diauxic (TOP) (SBML model, repository matthiaskoenig/sbmlutils).



Diauxic Growth Model
Model version: 10
TOP model
Main comp DFBA model by combining fba, update and bounds model with additional kinetics in the top model.
Description
Dynamic Flux Balance Analysis of Diauxic Growth in Escherichia coli
The key variables in the mathematical model of the metabolic network are the glucose concentration (Glcxt), the acetate concentration (Ac), the biomass concentration (X), and the oxygen concentration (O2) in the gas phase.
This file has been produced by Matthias Koenig.
Copyright © 2017 Matthias Koenig
Redistribution and use of any part of this model, with or without modification, are permitted provided that the following conditions are met:
Redistributions of this SBML file must retain the above copyright notice, this list of conditions and the following disclaimer.
Redistributions in a different form must reproduce the above copyright notice, this list of conditions and the following disclaimer in the documentation and/or other materials provided with the distribution.